6,7-dimethyl-2-(2E)-3-(1-methyl-2-phenyl-1H-pyrrolo(2,3-b)pyridin-3-yl-prop-2-enoyl)-1,2,3,4-tetrahydroisoquinoline hydrochloride
Rattus norvegicus, Comparative Toxicogenomics Database, MeSH C508504

Interactions in context:
- 6,7-dimethyl-2-(2E)-3-(1-methyl-2-phenyl-1H-pyrrolo(2,3-b)pyridin-3-yl-prop-2-enoyl)-1,2,3,4-tetrahydroisoquinoline hydrochloride inhibits the reaction [TGFB1 protein results in increased expression of TRPM7 protein] (PMID 25150141)
